Smc4 (MGI:MGI:1917349)
Organism: Mus musculus
Type: Gene Ontology causal activity model

Annotated activities:
- Smc4 acts causally upstream of or within meiotic chromosome condensation (occurs in oocyte) [PMID 21795393]
- Smc4 acts causally upstream of or within meiotic chromosome segregation (occurs in oocyte) [PMID 21795393]
- Smc4 acts causally upstream of or within kinetochore organization (occurs in oocyte) [PMID 21795393]
Other statements:
- Smc4 (located in chromosome, centromeric region (part of embryonic stem cell; existence starts and ends during mitotic prometaphase)) [PMID 26919979]
- Smc4 (part of condensin complex (part of oocyte)) [PMID 21795393]